# IAH1, Iah1p (Saccharomyces cerevisiae S288c)

Lipid-related gene in the LIPID MAPS Proteome Database (LMP007520). Gene ID 854293. UniProt P41734.

Synonyms: -
EC Number: 3.1.-.-;
Biophysicochemical Properties: Kinetic parameters: KM=40.3 mM for isoamyl acetate {ECO:0000269 PubMed:10855721}; pH dependence: Optimum pH is 7.5. {ECO:0000269 PubMed:10855721};
Biophysicochemical Properties: Kinetic parameters: KM=40.3 mM for isoamyl acetate ; pH dependence: Optimum pH is 7.5. ;
Function: Plays a crucial role in the hydrolysis of isoamyl acetate in sake mash.
Similarity: Belongs to the 'GDSL' lipolytic enzyme family. IAH1 subfamily
Similarity: Belongs to the 'GDSL' lipolytic enzyme family. IAH1 subfamily. {ECO:0000305}.
GO function: hydrolase activity, acting on ester bonds (IDA)
GO process: acetate metabolic process (IDA); lipid catabolic process (IEA)
Domains: Lipase, GDSL; SGNH_hydro-type_esterase_dom